Organism: Janthinobacterium sp. (strain Marseille) (Minibacterium massiliensis)

Member: Lipoprotein signal peptidase, gene lspA (mma_0827), UniProt A6SW70, EC 3.4.23.36
  Release of signal peptides from bacterial membrane prolipoproteins. Hydrolyzes -Xaa-Yaa-Zaa-|-(S,diacylglyceryl)Cys-, in which Xaa is hydrophobic (preferably Leu), and Yaa (Ala or Ser) and Zaa (Gly or Ala) have small, neutral side chains.
  Location: Cell inner membrane; Multi-pass membrane protein
  Function: This protein specifically catalyzes the removal of signal peptides from prolipoproteins.
  Evidence for the pathway: by sequence model

Pathway: lipoprotein biosynthesis (signal peptide cleavage) (protein modification) in Janthinobacterium sp. (strain Marseille) (Minibacterium massiliensis).
